# neuromedin U-8
Type: peptide

Targets:
1. NMU1 receptor [NMUR1] (agonist; pKi 8.5; human; PMID 15292653)
2. NMU2 receptor [NMUR2] (agonist; pKi 8.1; human; PMID 15292653)